uvrag (ZFIN:ZDB-GENE-040426-924)
GO-CAM causal activity model. Organism: Danio rerio.

Annotated activities:
- uvrag acts causally upstream of or within melanocyte differentiation [mutant phenotype: PMID 30061422]